superpathway of L-cysteine biosynthesis (fungi)

Source: MetaCyc pathway diagram

Identifier: PWY-6293

Processes:
1. H2O + L-cystathionine <=> L-homocysteine + ser
   catalysed by: cystathionine β-synthase (needs or is activated by SAM, PLP, heme c); cystathionine β-synthase (needs or is activated by hydroxylamine, PLP); Cys4; CysK
2. H2O + L-cystathionine => pyruvate + ammonium + L-homocysteine
   catalysed by: MetC (needs or is activated by PLP) (inhibited by trifluoroalanine, (2S,3E)-2-amino-4-(2-aminoethoxy)but-3-enoate, cys); cystathionine β-lyase [peroxisomal membrane]; MetC; MalY; CBL1 (needs or is activated by PLP [chloroplast]) (inhibited by (2S,3E)-2-amino-4-(2-aminoethoxy)but-3-enoate [chloroplast])
3. acetate + L-homocysteine + H+ <=> O-acetyl-L-homoserine + hydrogen sulfide
   catalysed by: MetY; MetY (inhibited by met, SAM); Met17 (needs or is activated by PLP) (inhibited by met, phenylhydrazine, hydroxylamine, L-penicillamine, O-succinyl-L-homoserine, semicarbazide, L-homoserine); O-acetylhomoserine sulfhydrylase (needs or is activated by PLP) (inhibited by met, O-acetyl-L-serine, L-homoserine)
4. coenzyme A + O-acetyl-L-homoserine <=> acetyl-CoA + L-homoserine
   catalysed by: homoserine O-acetyltransferase (inhibited by SeMet, met, L-ethionine, trifluoromethionine, α-methylmethionine, SAM); Met2 (inhibited by O-acetyl-L-serine, penicillamine, O-acetyl-L-homoserine, cys, O-succinyl-L-homoserine, SAH, SAM, O-phospho-L-homoserine, L-homocysteine); MetX; MetA
5. succinate + H+ + L-cystathionine => cys + O-succinyl-L-homoserine
   catalysed by: cystathionine γ-synthase; MetB
6. L-cystathionine + H2O => ammonium + 2-oxobutanoate + cys
   catalysed by: CSE; Cys3; cystathionine γ-lyase
